Pathway: L-tryptophan degradation via kynurenine pathway
Organism: Ruegeria sp. (strain TM1040) (Silicibacter sp.)

Class: Amino-acid degradation

Sub-pathway: L-kynurenine from L-tryptophan
Step 1 of 2: Tryptophan 2,3-dioxygenase, gene kynA (TM1040_2226), UniProt Q1GEF8, EC 1.13.11.11
  L-tryptophan + O2 = N-formyl-L-kynurenine [RHEA:24536]
  Cofactors: heme
  Function: Heme-dependent dioxygenase that catalyzes the oxidative cleavage of the L-tryptophan (L-Trp) pyrrole ring and converts L-tryptophan to N-formyl-L-kynurenine. Catalyzes the oxidative cleavage of the indole moiety.
  Evidence for the pathway: by sequence model
